Possible Homo sapiens genes, matched automatically to the figure's text: WDTC1

Caption: The formation of Met from KMTB. The pathway of polyamine synthesis and subsequent Met regeneration from MTA, as known from K. pneumoniae [11] and B. subtilis [12], is shown. Solid arrows represent steps that have been characterised in M. tuberculosis (present study and [21]). The conversion of KMTB to Met is shown at the top in bold. KIC = ketoisocaproate, KIV = ketoisovalerate, and KMV = ketomethylvalerate.
Paper: Branched-chain amino acid aminotransferase and methionine formation in Mycobacterium tuberculosis. Erik S Venos, et al. BMC Microbiol. 2004;4:39-39. PMC524486, F1
Pathway figure: The formation of Met from KMTB
